Source: MiMeDB, the Microbial Metabolites Database

Reactions (main precursor => main product):
CL(12:0/15:0/15:1(11Z)/24:1(11Z)) => 2-MLCL(12:0/0:0/15:1(11Z)/24:1(11Z)); enzyme: Cardiolipin-specific deacylase 1, mitochondrial; found in 2 microbes, among them Saccharomyces cerevisiae, Schizosaccharomyces pombe; source RHEA
CL(12:0/15:0/15:1(11Z)/24:1(9Z)) => 2-MLCL(12:0/0:0/15:1(11Z)/24:1(9Z)); enzyme: Cardiolipin-specific deacylase 1, mitochondrial; found in 2 microbes, among them Saccharomyces cerevisiae, Schizosaccharomyces pombe; source RHEA
CL(12:0/15:0/15:1(11Z)/26:0) => 2-MLCL(12:0/0:0/15:1(11Z)/26:0); enzyme: Cardiolipin-specific deacylase 1, mitochondrial; found in 2 microbes, among them Saccharomyces cerevisiae, Schizosaccharomyces pombe; source RHEA
CL(12:0/15:0/15:1(11Z)/26:1(11Z)) => 2-MLCL(12:0/0:0/15:1(11Z)/26:1(11Z)); enzyme: Cardiolipin-specific deacylase 1, mitochondrial; found in 2 microbes, among them Saccharomyces cerevisiae, Schizosaccharomyces pombe; source RHEA
CL(12:0/15:0/15:1(11Z)/28:0) => 2-MLCL(12:0/0:0/15:1(11Z)/28:0); enzyme: Cardiolipin-specific deacylase 1, mitochondrial; found in 2 microbes, among them Saccharomyces cerevisiae, Schizosaccharomyces pombe; source RHEA
CL(12:0/15:0/15:1(11Z)/28:1(11Z)) => 2-MLCL(12:0/0:0/15:1(11Z)/28:1(11Z)); enzyme: Cardiolipin-specific deacylase 1, mitochondrial; found in 2 microbes, among them Saccharomyces cerevisiae, Schizosaccharomyces pombe; source RHEA
CL(12:0/15:0/15:1(11Z)/30:0) => 2-MLCL(12:0/0:0/15:1(11Z)/30:0); enzyme: Cardiolipin-specific deacylase 1, mitochondrial; found in 2 microbes, among them Saccharomyces cerevisiae, Schizosaccharomyces pombe; source RHEA
CL(12:0/15:0/15:1(9Z)/18:0) => 2-MLCL(12:0/0:0/15:1(9Z)/18:0); enzyme: Cardiolipin-specific deacylase 1, mitochondrial; found in 2 microbes, among them Saccharomyces cerevisiae, Schizosaccharomyces pombe; source RHEA
CL(12:0/15:0/15:1(9Z)/18:1(11Z)) => 2-MLCL(12:0/0:0/15:1(9Z)/18:1(11Z)); enzyme: Cardiolipin-specific deacylase 1, mitochondrial; found in 2 microbes, among them Saccharomyces cerevisiae, Schizosaccharomyces pombe; source RHEA
CL(12:0/15:0/15:1(9Z)/18:1(9Z)) => 2-MLCL(12:0/0:0/15:1(9Z)/18:1(9Z)); enzyme: Cardiolipin-specific deacylase 1, mitochondrial; found in 2 microbes, among them Saccharomyces cerevisiae, Schizosaccharomyces pombe; source RHEA
CL(12:0/15:0/15:1(9Z)/20:0) => 2-MLCL(12:0/0:0/15:1(9Z)/20:0); enzyme: Cardiolipin-specific deacylase 1, mitochondrial; found in 2 microbes, among them Saccharomyces cerevisiae, Schizosaccharomyces pombe; source RHEA
CL(12:0/15:0/15:1(9Z)/20:1(11Z)) => 2-MLCL(12:0/0:0/15:1(9Z)/20:1(11Z)); enzyme: Cardiolipin-specific deacylase 1, mitochondrial; found in 2 microbes, among them Saccharomyces cerevisiae, Schizosaccharomyces pombe; source RHEA
CL(12:0/15:0/15:1(9Z)/20:1(13Z)) => 2-MLCL(12:0/0:0/15:1(9Z)/20:1(13Z)); enzyme: Cardiolipin-specific deacylase 1, mitochondrial; found in 2 microbes, among them Saccharomyces cerevisiae, Schizosaccharomyces pombe; source RHEA
CL(12:0/15:0/15:1(9Z)/22:0) => 2-MLCL(12:0/0:0/15:1(9Z)/22:0); enzyme: Cardiolipin-specific deacylase 1, mitochondrial; found in 2 microbes, among them Saccharomyces cerevisiae, Schizosaccharomyces pombe; source RHEA
CL(12:0/15:0/15:1(9Z)/22:1(11Z)) => 2-MLCL(12:0/0:0/15:1(9Z)/22:1(11Z)); enzyme: Cardiolipin-specific deacylase 1, mitochondrial; found in 2 microbes, among them Saccharomyces cerevisiae, Schizosaccharomyces pombe; source RHEA
CL(12:0/15:0/15:1(9Z)/22:1(9Z)) => 2-MLCL(12:0/0:0/15:1(9Z)/22:1(9Z)); enzyme: Cardiolipin-specific deacylase 1, mitochondrial; found in 2 microbes, among them Saccharomyces cerevisiae, Schizosaccharomyces pombe; source RHEA
CL(12:0/15:0/15:1(9Z)/24:0) => 2-MLCL(12:0/0:0/15:1(9Z)/24:0); enzyme: Cardiolipin-specific deacylase 1, mitochondrial; found in 2 microbes, among them Saccharomyces cerevisiae, Schizosaccharomyces pombe; source RHEA
CL(12:0/15:0/15:1(9Z)/24:1(11Z)) => 2-MLCL(12:0/0:0/15:1(9Z)/24:1(11Z)); enzyme: Cardiolipin-specific deacylase 1, mitochondrial; found in 2 microbes, among them Saccharomyces cerevisiae, Schizosaccharomyces pombe; source RHEA
CL(12:0/15:0/15:1(9Z)/24:1(9Z)) => 2-MLCL(12:0/0:0/15:1(9Z)/24:1(9Z)); enzyme: Cardiolipin-specific deacylase 1, mitochondrial; found in 2 microbes, among them Saccharomyces cerevisiae, Schizosaccharomyces pombe; source RHEA
CL(12:0/15:0/15:1(9Z)/26:0) => 2-MLCL(12:0/0:0/15:1(9Z)/26:0); enzyme: Cardiolipin-specific deacylase 1, mitochondrial; found in 2 microbes, among them Saccharomyces cerevisiae, Schizosaccharomyces pombe; source RHEA
CL(12:0/15:0/15:1(9Z)/26:1(11Z)) => 2-MLCL(12:0/0:0/15:1(9Z)/26:1(11Z)); enzyme: Cardiolipin-specific deacylase 1, mitochondrial; found in 2 microbes, among them Saccharomyces cerevisiae, Schizosaccharomyces pombe; source RHEA
CL(12:0/15:0/15:1(9Z)/28:0) => 2-MLCL(12:0/0:0/15:1(9Z)/28:0); enzyme: Cardiolipin-specific deacylase 1, mitochondrial; found in 2 microbes, among them Saccharomyces cerevisiae, Schizosaccharomyces pombe; source RHEA
CL(12:0/15:0/15:1(9Z)/28:1(11Z)) => 2-MLCL(12:0/0:0/15:1(9Z)/28:1(11Z)); enzyme: Cardiolipin-specific deacylase 1, mitochondrial; found in 2 microbes, among them Saccharomyces cerevisiae, Schizosaccharomyces pombe; source RHEA
CL(12:0/15:0/15:1(9Z)/30:0) => 2-MLCL(12:0/0:0/15:1(9Z)/30:0); enzyme: Cardiolipin-specific deacylase 1, mitochondrial; found in 2 microbes, among them Saccharomyces cerevisiae, Schizosaccharomyces pombe; source RHEA
CL(12:0/15:0/16:0/23:1(11Z)) => 2-MLCL(16:0/23:1(11Z)/12:0/0:0); enzyme: Cardiolipin-specific deacylase 1, mitochondrial; found in 2 microbes, among them Saccharomyces cerevisiae, Schizosaccharomyces pombe; source RHEA
CL(12:0/15:0/16:0/23:1(9Z)) => 2-MLCL(16:0/23:1(9Z)/12:0/0:0); enzyme: Cardiolipin-specific deacylase 1, mitochondrial; found in 2 microbes, among them Saccharomyces cerevisiae, Schizosaccharomyces pombe; source RHEA
CL(12:0/15:0/16:0/25:0) => 2-MLCL(16:0/25:0/12:0/0:0); enzyme: Cardiolipin-specific deacylase 1, mitochondrial; found in 2 microbes, among them Saccharomyces cerevisiae, Schizosaccharomyces pombe; source RHEA
CL(12:0/15:0/16:0/25:1(11Z)) => 2-MLCL(16:0/25:1(11Z)/12:0/0:0); enzyme: Cardiolipin-specific deacylase 1, mitochondrial; found in 2 microbes, among them Saccharomyces cerevisiae, Schizosaccharomyces pombe; source RHEA
CL(12:0/15:0/16:0/25:1(9Z)) => 2-MLCL(16:0/25:1(9Z)/12:0/0:0); enzyme: Cardiolipin-specific deacylase 1, mitochondrial; found in 2 microbes, among them Saccharomyces cerevisiae, Schizosaccharomyces pombe; source RHEA
CL(12:0/15:0/16:0/27:0) => 2-MLCL(16:0/27:0/12:0/0:0); enzyme: Cardiolipin-specific deacylase 1, mitochondrial; found in 2 microbes, among them Saccharomyces cerevisiae, Schizosaccharomyces pombe; source RHEA
CL(12:0/15:0/16:0/27:1(11Z)) => 2-MLCL(16:0/27:1(11Z)/12:0/0:0); enzyme: Cardiolipin-specific deacylase 1, mitochondrial; found in 2 microbes, among them Saccharomyces cerevisiae, Schizosaccharomyces pombe; source RHEA
CL(12:0/15:0/16:0/27:1(9Z)) => 2-MLCL(16:0/27:1(9Z)/12:0/0:0); enzyme: Cardiolipin-specific deacylase 1, mitochondrial; found in 2 microbes, among them Saccharomyces cerevisiae, Schizosaccharomyces pombe; source RHEA
CL(12:0/15:0/16:0/29:0) => 2-MLCL(16:0/29:0/12:0/0:0); enzyme: Cardiolipin-specific deacylase 1, mitochondrial; found in 2 microbes; source RHEA
CL(12:0/15:0/16:1(11Z)/23:1(11Z)) => 2-MLCL(16:1(11Z)/23:1(11Z)/12:0/0:0); enzyme: Cardiolipin-specific deacylase 1, mitochondrial; found in 2 microbes, among them Saccharomyces cerevisiae, Schizosaccharomyces pombe; source RHEA
CL(12:0/15:0/16:1(11Z)/23:1(9Z)) => 2-MLCL(16:1(11Z)/23:1(9Z)/12:0/0:0); enzyme: Cardiolipin-specific deacylase 1, mitochondrial; found in 2 microbes, among them Saccharomyces cerevisiae, Schizosaccharomyces pombe; source RHEA
CL(12:0/15:0/16:1(11Z)/25:0) => 2-MLCL(16:1(11Z)/25:0/12:0/0:0); enzyme: Cardiolipin-specific deacylase 1, mitochondrial; found in 2 microbes, among them Saccharomyces cerevisiae, Schizosaccharomyces pombe; source RHEA
CL(12:0/15:0/16:1(11Z)/25:1(11Z)) => 2-MLCL(16:1(11Z)/25:1(11Z)/12:0/0:0); enzyme: Cardiolipin-specific deacylase 1, mitochondrial; found in 2 microbes, among them Saccharomyces cerevisiae, Schizosaccharomyces pombe; source RHEA
CL(12:0/15:0/16:1(11Z)/25:1(9Z)) => 2-MLCL(16:1(11Z)/25:1(9Z)/12:0/0:0); enzyme: Cardiolipin-specific deacylase 1, mitochondrial; found in 2 microbes, among them Saccharomyces cerevisiae, Schizosaccharomyces pombe; source RHEA
CL(12:0/15:0/16:1(11Z)/27:0) => 2-MLCL(16:1(11Z)/27:0/12:0/0:0); enzyme: Cardiolipin-specific deacylase 1, mitochondrial; found in 2 microbes, among them Saccharomyces cerevisiae, Schizosaccharomyces pombe; source RHEA
CL(12:0/16:0/20:1(11Z)/20:1(11Z)) => 2-MLCL(12:0/0:0/20:1(11Z)/20:1(11Z)); enzyme: Cardiolipin-specific deacylase 1, mitochondrial; found in 2 microbes, among them Saccharomyces cerevisiae, Schizosaccharomyces pombe; source RHEA
CL(12:0/16:0/20:1(11Z)/20:1(13Z)) => 2-MLCL(12:0/0:0/20:1(11Z)/20:1(13Z)); enzyme: Cardiolipin-specific deacylase 1, mitochondrial; found in 2 microbes, among them Saccharomyces cerevisiae, Schizosaccharomyces pombe; source RHEA
CL(12:0/16:0/20:1(13Z)/20:1(11Z)) => 2-MLCL(12:0/0:0/20:1(13Z)/20:1(11Z)); enzyme: Cardiolipin-specific deacylase 1, mitochondrial; found in 2 microbes, among them Saccharomyces cerevisiae, Schizosaccharomyces pombe; source RHEA
CL(12:0/16:0/20:1(13Z)/20:1(13Z)) => 2-MLCL(12:0/0:0/20:1(13Z)/20:1(13Z)); enzyme: Cardiolipin-specific deacylase 1, mitochondrial; found in 2 microbes, among them Saccharomyces cerevisiae, Schizosaccharomyces pombe; source RHEA
CL(12:0/16:1(11Z)/20:1(11Z)/20:1(11Z)) => 2-MLCL(12:0/0:0/20:1(11Z)/20:1(11Z)); enzyme: Cardiolipin-specific deacylase 1, mitochondrial; found in 2 microbes, among them Saccharomyces cerevisiae, Schizosaccharomyces pombe; source RHEA
CL(12:0/16:1(11Z)/20:1(11Z)/20:1(13Z)) => 2-MLCL(12:0/0:0/20:1(11Z)/20:1(13Z)); enzyme: Cardiolipin-specific deacylase 1, mitochondrial; found in 2 microbes, among them Saccharomyces cerevisiae, Schizosaccharomyces pombe; source RHEA
CL(12:0/16:1(11Z)/20:1(13Z)/20:1(11Z)) => 2-MLCL(12:0/0:0/20:1(13Z)/20:1(11Z)); enzyme: Cardiolipin-specific deacylase 1, mitochondrial; found in 2 microbes, among them Saccharomyces cerevisiae, Schizosaccharomyces pombe; source RHEA
CL(12:0/16:1(11Z)/20:1(13Z)/20:1(13Z)) => 2-MLCL(12:0/0:0/20:1(13Z)/20:1(13Z)); enzyme: Cardiolipin-specific deacylase 1, mitochondrial; found in 2 microbes, among them Saccharomyces cerevisiae, Schizosaccharomyces pombe; source RHEA
CL(12:0/16:1(9Z)/20:1(11Z)/20:1(11Z)) => 2-MLCL(12:0/0:0/20:1(11Z)/20:1(11Z)); enzyme: Cardiolipin-specific deacylase 1, mitochondrial; found in 2 microbes, among them Saccharomyces cerevisiae, Schizosaccharomyces pombe; source RHEA
CL(12:0/16:1(9Z)/20:1(11Z)/20:1(13Z)) => 2-MLCL(12:0/0:0/20:1(11Z)/20:1(13Z)); enzyme: Cardiolipin-specific deacylase 1, mitochondrial; found in 2 microbes, among them Saccharomyces cerevisiae, Schizosaccharomyces pombe; source RHEA
CL(12:0/16:1(9Z)/20:1(13Z)/20:1(11Z)) => 2-MLCL(12:0/0:0/20:1(13Z)/20:1(11Z)); enzyme: Cardiolipin-specific deacylase 1, mitochondrial; found in 2 microbes, among them Saccharomyces cerevisiae, Schizosaccharomyces pombe; source RHEA
CL(12:0/16:1(9Z)/20:1(13Z)/20:1(13Z)) => 2-MLCL(12:0/0:0/20:1(13Z)/20:1(13Z)); enzyme: Cardiolipin-specific deacylase 1, mitochondrial; found in 2 microbes, among them Saccharomyces cerevisiae, Schizosaccharomyces pombe; source RHEA
CL(12:0/17:0cycw7c/12:0/12:0) => 2-MLCL(12:0/0:0/12:0/12:0); enzyme: Cardiolipin-specific deacylase 1, mitochondrial; found in 2 microbes, among them Saccharomyces cerevisiae, Schizosaccharomyces pombe; source RHEA
CL(12:0/18:0/20:1(11Z)/20:1(11Z)) => 2-MLCL(12:0/0:0/20:1(11Z)/20:1(11Z)); enzyme: Cardiolipin-specific deacylase 1, mitochondrial; found in 2 microbes, among them Saccharomyces cerevisiae, Schizosaccharomyces pombe; source RHEA
CL(12:0/18:0/20:1(11Z)/20:1(13Z)) => 2-MLCL(12:0/0:0/20:1(11Z)/20:1(13Z)); enzyme: Cardiolipin-specific deacylase 1, mitochondrial; found in 2 microbes, among them Saccharomyces cerevisiae, Schizosaccharomyces pombe; source RHEA
CL(12:0/18:0/20:1(13Z)/20:1(11Z)) => 2-MLCL(12:0/0:0/20:1(13Z)/20:1(11Z)); enzyme: Cardiolipin-specific deacylase 1, mitochondrial; found in 2 microbes, among them Saccharomyces cerevisiae, Schizosaccharomyces pombe; source RHEA
CL(12:0/18:0/20:1(13Z)/20:1(13Z)) => 2-MLCL(12:0/0:0/20:1(13Z)/20:1(13Z)); enzyme: Cardiolipin-specific deacylase 1, mitochondrial; found in 2 microbes, among them Saccharomyces cerevisiae, Schizosaccharomyces pombe; source RHEA
CL(12:0/18:1(11Z)/20:1(11Z)/20:1(11Z)) => 2-MLCL(12:0/0:0/20:1(11Z)/20:1(11Z)); enzyme: Cardiolipin-specific deacylase 1, mitochondrial; found in 2 microbes, among them Saccharomyces cerevisiae, Schizosaccharomyces pombe; source RHEA
CL(12:0/18:1(11Z)/20:1(11Z)/20:1(13Z)) => 2-MLCL(12:0/0:0/20:1(11Z)/20:1(13Z)); enzyme: Cardiolipin-specific deacylase 1, mitochondrial; found in 2 microbes, among them Saccharomyces cerevisiae, Schizosaccharomyces pombe; source RHEA
CL(12:0/18:1(11Z)/20:1(13Z)/20:1(11Z)) => 2-MLCL(12:0/0:0/20:1(13Z)/20:1(11Z)); enzyme: Cardiolipin-specific deacylase 1, mitochondrial; found in 2 microbes, among them Saccharomyces cerevisiae, Schizosaccharomyces pombe; source RHEA
CL(12:0/18:1(11Z)/20:1(13Z)/20:1(13Z)) => 2-MLCL(12:0/0:0/20:1(13Z)/20:1(13Z)); enzyme: Cardiolipin-specific deacylase 1, mitochondrial; found in 2 microbes, among them Saccharomyces cerevisiae, Schizosaccharomyces pombe; source RHEA
CL(12:0/18:1(9Z)/20:1(11Z)/20:1(11Z)) => 2-MLCL(12:0/0:0/20:1(11Z)/20:1(11Z)); enzyme: Cardiolipin-specific deacylase 1, mitochondrial; found in 2 microbes, among them Saccharomyces cerevisiae, Schizosaccharomyces pombe; source RHEA
CL(12:0/18:1(9Z)/20:1(11Z)/20:1(13Z)) => 2-MLCL(12:0/0:0/20:1(11Z)/20:1(13Z)); enzyme: Cardiolipin-specific deacylase 1, mitochondrial; found in 2 microbes, among them Saccharomyces cerevisiae, Schizosaccharomyces pombe; source RHEA
CL(12:0/18:1(9Z)/20:1(13Z)/20:1(11Z)) => 2-MLCL(12:0/0:0/20:1(13Z)/20:1(11Z)); enzyme: Cardiolipin-specific deacylase 1, mitochondrial; found in 2 microbes, among them Saccharomyces cerevisiae, Schizosaccharomyces pombe; source RHEA
CL(12:0/18:1(9Z)/20:1(13Z)/20:1(13Z)) => 2-MLCL(12:0/0:0/20:1(13Z)/20:1(13Z)); enzyme: Cardiolipin-specific deacylase 1, mitochondrial; found in 2 microbes, among them Saccharomyces cerevisiae, Schizosaccharomyces pombe; source RHEA
CL(12:0/20:0/20:1(11Z)/20:1(11Z)) => 2-MLCL(12:0/0:0/20:1(11Z)/20:1(11Z)); enzyme: Cardiolipin-specific deacylase 1, mitochondrial; found in 2 microbes, among them Saccharomyces cerevisiae, Schizosaccharomyces pombe; source RHEA
CL(12:0/20:0/20:1(11Z)/20:1(13Z)) => 2-MLCL(12:0/0:0/20:1(11Z)/20:1(13Z)); enzyme: Cardiolipin-specific deacylase 1, mitochondrial; found in 2 microbes, among them Saccharomyces cerevisiae, Schizosaccharomyces pombe; source RHEA
CL(12:0/20:0/20:1(13Z)/20:1(11Z)) => 2-MLCL(12:0/0:0/20:1(13Z)/20:1(11Z)); enzyme: Cardiolipin-specific deacylase 1, mitochondrial; found in 2 microbes, among them Saccharomyces cerevisiae, Schizosaccharomyces pombe; source RHEA
CL(12:0/20:0/20:1(13Z)/20:1(13Z)) => 2-MLCL(12:0/0:0/20:1(13Z)/20:1(13Z)); enzyme: Cardiolipin-specific deacylase 1, mitochondrial; found in 2 microbes, among them Saccharomyces cerevisiae, Schizosaccharomyces pombe; source RHEA
CL(12:0/20:1(11Z)/20:1(11Z)/20:1(11Z)) => 2-MLCL(12:0/0:0/20:1(11Z)/20:1(11Z)); enzyme: Cardiolipin-specific deacylase 1, mitochondrial; found in 2 microbes; source RHEA
CL(12:0/20:1(11Z)/20:1(11Z)/20:1(13Z)) => 2-MLCL(12:0/0:0/20:1(11Z)/20:1(13Z)); enzyme: Cardiolipin-specific deacylase 1, mitochondrial; found in 2 microbes, among them Saccharomyces cerevisiae, Schizosaccharomyces pombe; source RHEA
CL(12:0/20:1(11Z)/20:1(13Z)/20:1(11Z)) => 2-MLCL(12:0/0:0/20:1(13Z)/20:1(11Z)); enzyme: Cardiolipin-specific deacylase 1, mitochondrial; found in 2 microbes, among them Saccharomyces cerevisiae, Schizosaccharomyces pombe; source RHEA
CL(12:0/20:1(11Z)/20:1(13Z)/20:1(13Z)) => 2-MLCL(12:0/0:0/20:1(13Z)/20:1(13Z)); enzyme: Cardiolipin-specific deacylase 1, mitochondrial; found in 2 microbes, among them Saccharomyces cerevisiae, Schizosaccharomyces pombe; source RHEA
CL(12:0/20:1(13Z)/12:0/20:1(13Z)) => 2-MLCL(12:0/0:0/12:0/20:1(13Z)); enzyme: Cardiolipin-specific deacylase 1, mitochondrial; found in 2 microbes, among them Saccharomyces cerevisiae, Schizosaccharomyces pombe; source RHEA
CL(12:0/20:1(13Z)/20:1(11Z)/20:1(11Z)) => 2-MLCL(12:0/0:0/20:1(11Z)/20:1(11Z)); enzyme: Cardiolipin-specific deacylase 1, mitochondrial; found in 2 microbes, among them Saccharomyces cerevisiae, Schizosaccharomyces pombe; source RHEA
CL(12:0/20:1(13Z)/20:1(11Z)/20:1(13Z)) => 2-MLCL(12:0/0:0/20:1(11Z)/20:1(13Z)); enzyme: Cardiolipin-specific deacylase 1, mitochondrial; found in 2 microbes, among them Saccharomyces cerevisiae, Schizosaccharomyces pombe; source RHEA
CL(12:0/20:1(13Z)/20:1(13Z)/20:1(11Z)) => 2-MLCL(12:0/0:0/20:1(13Z)/20:1(11Z)); enzyme: Cardiolipin-specific deacylase 1, mitochondrial; found in 2 microbes, among them Saccharomyces cerevisiae, Schizosaccharomyces pombe; source RHEA
CL(12:0/20:1(13Z)/20:1(13Z)/20:1(13Z)) => 2-MLCL(12:0/0:0/20:1(13Z)/20:1(13Z)); enzyme: Cardiolipin-specific deacylase 1, mitochondrial; found in 2 microbes, among them Saccharomyces cerevisiae, Schizosaccharomyces pombe; source RHEA
CL(12:0/22:1(11Z)/12:0/22:1(9Z)) => 2-MLCL(12:0/22:1(11Z)/12:0/0:0); enzyme: Cardiolipin-specific deacylase 1, mitochondrial; found in 2 microbes, among them Saccharomyces cerevisiae, Schizosaccharomyces pombe; source RHEA
CL(12:0/22:1(9Z)/12:0/22:1(11Z)) => 2-MLCL(12:0/22:1(11Z)/12:0/0:0); enzyme: Cardiolipin-specific deacylase 1, mitochondrial; found in 2 microbes, among them Saccharomyces cerevisiae, Schizosaccharomyces pombe; source RHEA
CL(12:0/22:1(9Z)/12:0/22:1(9Z)) => 2-MLCL(12:0/0:0/12:0/22:1(9Z)); enzyme: Cardiolipin-specific deacylase 1, mitochondrial; found in 2 microbes, among them Saccharomyces cerevisiae, Schizosaccharomyces pombe; source RHEA

Reaction type: Deacylation